# IlvY regulon

Organism: Shewanella piezotolerans WP3
Source: RegPrecise 3
Regulator type: Transcription factor
Regulation mode: activator (repressor)
Size: 2 genes in 2 operons
Method: comparative genomics reconstruction; positions are relative to the first gene's start codon

Regulated operons:
- ilvY. Sites: ATTGCTTAAAATGATAT at -112 (score 4.9); GTTGCGTTTTGTGCAAC at -81 (score 4.7). Genes: ilvY (swp_0357): HTH-type transcriptional regulator IlvY.
- ilvC. Sites: GTTGCACAAAACGCAAC at -138 (score 4.7); ATATCATTTTAAGCAAT at -107 (score 4.9). Genes: ilvC (swp_0358): Ketol-acid reductoisomerase (EC 1.1.1.86).

Biological process: Branched-chain amino acid biosynthesis
Effector: Acetohydroxybutyrate; 2-Acetolactate
Regulator family: LysR
Regulator locus tag: swp_0357
Regulog: IlvY - Shewanellaceae
